Reaction: Acetaldehyde + Ethanolamine <-> Diethanolamine (SABIO-RK)
Pathways: Glycerophospholipid metabolism
KEGG Reaction: R05381